# PrpR regulon

Organism: Vibrio cholerae O1 biovar eltor str. N16961
Source: RegPrecise 3
Regulator type: Transcription factor
Regulation mode: repressor
Size: 6 genes in 1 operons
Method: comparative genomics reconstruction; positions are relative to the first gene's start codon

Regulated operons:
- prpR-prpB-prpC-acnD-prpF-prpE. Sites: AGTGTCGACAAT at -124 (score 5.3); ATTGTCGACACT at -105 (score 5.4); GTTGTGAACAGT at -36 (score 3.7). Genes: prpR (VC1335): Propionate catabolism operon transcriptional regulator of GntR family; prpB (VC1336): Methylisocitrate lyase (EC 4.1.3.30); prpC (VC1337): 2-methylcitrate synthase (EC 2.3.3.5); acnD (VC1338): Aconitate hydratase, predicted 2-methylcitrate dehydratase FeS dependent (EC 4.2.1.79); prpF (VC1339): Aconitase accessory protein PrpF; prpE (VC1340): Propionyl-CoA synthetase (EC 6.2.1.17).

Biological process: Methylcitrate utilization
Effector: 2-methylcitrate
Regulator family: GntR/Others
Regulator locus tag: VC1335
Regulog: PrpR - Vibrionales
